# CatSper3
Class: voltage-gated ion channel
Family: CatSper and Two-Pore channels (TPC)
Genes: human CATSPER3; mouse Catsper3; rat Catsper3

Ligands:
1. Endogenous: PGE1 (activator, full agonist; pEC50 6.3; human; PMID 21412339)
2. Endogenous: PGE2 (activator, full agonist; pEC50 6.3; human; PMID 21412339)
3. Endogenous: progesterone (activator, full agonist, selective; pEC50 8.1; human; PMID 21412339, 21412338)
4. Endogenous: PGF1α (activator, full agonist; pEC50 6.3; human; PMID 21412339)
5. Approved drug: mibefradil (channel blocker, inhibition; pIC50 4.4-4.5; human; PMID 21412338)
6. Cd2+ (channel blocker, antagonist, non-selective; pIC50 3.7; mouse; PMID 16467839)
7. NNC55-0396 (channel blocker, inhibition; pIC50 5.6; mouse; PMID 21412339)
8. NNC55-0396 (channel blocker, inhibition; pIC50 5.7; human; PMID 21412339, 21412338)
9. Ni2+ (channel blocker, antagonist, non-selective; pIC50 3.5; mouse; PMID 16467839)
10. ruthenium red (channel blocker, antagonist, non-selective; pIC50 5.0; mouse; PMID 16467839)